[Protein]-D-serine (cpd12868) in ModelSEED biochemistry

formula C4H6N2O3R2, charge 0, mass 132.0; SMILES *NC(=O)[C@@H](CO)NC(*)=O

KEGG C06396

Formed in:
- Protein serine <=> [Protein]-D-serine (rxn06870, EC 5.1.1.16)
- [Protein]-L-serine <=> [Protein]-D-serine (rxn39488)